α-Linolenate Biosynthesis (MetaCyc pathway class)

ModelSEED biochemistry holds 4 reactions in this class.

Broader classes: Unsaturated Fatty Acid Biosynthesis; Fatty Acid Biosynthesis; Fatty Acid and Lipid Biosynthesis

Pathways whose reactions all fall in this class (2):
- α-linolenate biosynthesis I (plants and red algae) (3 reactions)
- α-linolenate biosynthesis II (cyanobacteria) (1 reactions)